Antioxidant enzyme schematic
Treatment of Pancreatic Cancer with Pharmacological Ascorbate. John A. Cieslak, et al. Curr Pharm Biotechnol. ;16(9):759-770. PMC4895694, F2

Antioxidant enzyme schematic. GSH = glutathione; GSSG = glutathione disulfide; GR = glutathione disulfide reductase; G-6-PD = glucose-6-phosphate dehydrogenase; ᵞGCS = gamma-glutamylcysteine synthetase; GPx = glutathione peroxidase; GS = glutathione synthetase. Inhibitors of the pathway are: 3-AT= 3-amino-1,2,4-triazole; BCNU = 1,3 bis (2-chloroethyl)-1-nitrosurea; BSO = buthionine sulfoximine; 2DG = 2-deoxy-D-glucose.
